Akt2 (MGI:MGI:104874)
Organism: Mus musculus
Type: Gene Ontology causal activity model

Annotated activities:
- Akt2 acts causally upstream of or within activation of GTPase activity [PMID 21148297]
- Akt2 acts causally upstream of or within positive regulation of D-glucose import across plasma membrane [PMID 21907143]
- Akt2 acts causally upstream of or within positive regulation of sodium ion transport [GO_REF:0000008]
- Akt2 acts causally upstream of or within cellular response to insulin stimulus [GO_REF:0000008]
- Akt2 acts causally upstream of or within insulin receptor signaling pathway [PMID 21148297]
- Akt2 acts causally upstream of or within peripheral nervous system myelin maintenance (occurs in sciatic nerve) [PMID 20448149]
- Akt2 acts causally upstream of or within glucose metabolic process [PMID 17202487]
- Akt2 acts causally upstream of or within cellular response to high light intensity [PMID 17202487]
- Akt2 acts causally upstream of or within retinal rod cell apoptotic process [PMID 17202487]
- Akt2 acts causally upstream of or within protein phosphorylation [PMID 21907143]
- Akt2 acts causally upstream of or within protein localization to plasma membrane [PMID 21907143]
- Akt2 has protein kinase activity; input C2cd5 [PMID 21907143]
- Akt2 has protein serine/threonine kinase activity; input Ralgapa2 [PMID 21148297]
Other statements:
- Akt2 (located in plasma membrane) [PMID 17202487]